Possible Homo sapiens genes, matched automatically to the figure's text: MT-CO1, PGD, PGF

Caption: The process of PGE2synthesis. Arachidonic acid is released from the membrane by phospholipase A2. Cyclooxygenases (COX-1 and COX-2) produce prostaglandin H2 (PGH2) from arachidonic acid. PGH2 is produced by prostaglandin synthase to produce PGI2, PGD2, PGE2, and PGF2α.
Paper: The Signaling Pathway of PGE2 and Its Regulatory Role in T Cell Differentiation. Yang An, et al. Mediators Inflamm. 2021;2021:9087816. PMC8641993, F1
Pathway figure: Signaling Pathway of PGE2 and Its Regulatory Role in T Cell Differentiation
